Elementary Flux Mode Analysis Revealed Cyclization Pathway as a Powerful Way for NADPH Regeneration of Central Carbon Metabolism
Elementary Flux Mode Analysis Revealed Cyclization Pathway as a Powerful Way for NADPH Regeneration of Central Carbon Metabolism. Bin Rui, et al. PLoS One. 2015;10(6):e0129837. PMC4472234, Fig 4

Red hollow blocks represent the enzymes, the black circles are the metabolites, and the blue number is the flux value of cluster center of each category. The width of the brown edges is proportional to the passed flux. The abbreviations of enzymes and metabolites are as shown in and . The reactions in black color provide the initial carbon skeleton for a cyclization pathway. The reactions in red color are part carrying out oxidative decarboxylation and NADPH generation. The purple pathway is the gluconeogenesis pathway, and the yellow arrow represents the reaction not in the target cycle. In Fig 4a, the cluster is the ath cluster in , containing the PP-EMP cycle. In Fig 4b, the cluster is the eth cluster in , containing PP-ED-EMP cycle 1, PP-ED-EMP cycle 2 and ME-TCA cycle. In Fig 4c, the cluster is the jth cluster in , containing ME-PPC cycle. In Fig. 4d, the cluster is the jth cluster in , containing ME-GLX cycle.

Text mining of the figure suggests these Homo sapiens genes: PTS, PGC, RPE, KIT, CS
